ModelSEED model template for fungi. Each reaction is followed by the functional roles that bring it into a model.

L-Glutamate <=> D-Glutamate (rxn00193; conditional)
  requires: Glutamate racemase (EC 5.1.1.3)
H2O + O2 + D-Glutamate <=> NH3 + 2-Oxoglutarate + H2O2 (rxn00210; conditional)
L-Glutamine <=> D-Glutamine (rxn00417; conditional)
H2O + D-Glutamine <=> NH3 + D-Glutamate (rxn01153; conditional)
D-Glutamate <=> H2O + 5-Oxo-D-proline (rxn01157; conditional)
ATP + L-Alanine + UDP-MurNAc => ADP + Phosphate + H+ + UDP-N-acetylmuramoyl-L-alanine (rxn02286; conditional)
  requires: UDP-N-acetylmuramate--alanine ligase (EC 6.3.2.8)
ATP + D-Glutamate + UDP-N-acetylmuramoyl-L-alanine => ADP + Phosphate + H+ + UDP-N-acetylmuramoyl-L-alanyl-D-glutamate (rxn02008; conditional)
  requires: UDP-N-acetylmuramoylalanine--D-glutamate ligase (EC 6.3.2.9)

The pathway above is D-Glutamine and D-glutamate metabolism.